OR5B12 (Homo sapiens): relations recorded in Comparative Toxicogenomics Database
Gene-to-gene relations here were derived automatically, often by joining two papers through a shared chemical. They need not mean that one gene acts on the other.

OR5B12 is affected by CGP 52608 [PMID 28238834]; benzo[a]pyrene [PMID 27901495]; endosulfan [PMID 26615145]; rotenone [PMID 29955902]; valproic acid [PMID 29154799].
OR5B12 is in a complex with RORA.